Non-coding RNA expression profile alteration leads to Increase, Oxidative Stress
Key event relationship 2668, AOP-Wiki
Upstream event: Non-coding RNA expression profile alteration
Downstream event: Increase, Oxidative Stress

Part of:
- Adverse outcome pathway of PM-induced respiratory toxicity (AOP 452)